Left side:
- (8R)-2,4-dihydroxy-8-methyl isoindolinone: CHEBI:234541; formula C9H9NO3, charge 0; SMILES C[C@H]1NC(=O)c2c(O)cc(O)cc21
- O-acetyl-L-homoserine [O-acetyl-L-homoserine zwitterion]: CHEBI:57716; formula C6H11NO4, charge 0; SMILES CC(=O)OCC[C@H]([NH3+])C(=O)[O-]
Right side:
- O-isoindolinone-L-homoserine [O-isoindolinone-L-homoserine zwitterion]: CHEBI:234544; formula C13H16N2O5, charge 0; SMILES C[C@H]1NC(=O)c2c(OCC[C@H]([NH3+])C(=O)[O-])cc(O)cc21
- acetate: CHEBI:30089; formula C2H3O2, charge -1; SMILES CC(=O)[O-]
- H(+) [hydron]: CHEBI:15378; formula H, charge 1; SMILES [H+]
Reaction SMILES (left to right): C[C@H]1NC(=O)C2=C(O)/C=C(O)\C=C\21.CC(=O)OCC[C@H]([NH3+])C(=O)[O-]>>C[C@H]1NC(=O)C2=C(OCC[C@H]([NH3+])C(=O)[O-])/C=C(O)\C=C\21.CC(=O)[O-].[H+]
Status: approved, chemically balanced.

Enzymes curated in Swiss-Prot (2 proteins, 2 organisms):
- Coccidioides immitis (strain RS) (Valley fever fungus): cocG, Cystathionine gamma-synthase-like protein cocG (J3KAS1; physiological direction left-to-right; experimental; PMID:40387549)
- Uncinocarpus reesii (strain UAMH 1704) (Gymnoascus siglerae): uncF, Cystathionine gamma-synthase-like protein uncF (C4JF77; physiological direction left-to-right; experimental; PMID:40387549)

Literature: PMID:40387549

These participants make up RHEA:85779: (8R)-2,4-dihydroxy-8-methyl isoindolinone + O-acetyl-L-homoserine = O-isoindolinone-L-homoserine + acetate + H(+)
